ErbB receptors and their signaling pathways
Insights on the Functional Interaction between Group 1 Metabotropic Glutamate Receptors (mGluRI) and ErbB Receptors. Ada Ledonne, et al. Int J Mol Sci. 2020 Nov;21(21):7913. PMC7662933, F3

ErbB receptors and their signaling pathways. Diagram showing functional ErbB dimers, neuregulins (NRGs) binding and canonical ErbB signaling pathways. NRGs-induced ErbB stimulation activates PI3K-Akt-mTOR and GSK-3 pathways, which foster protein synthesis and cell survival, as well as Ras-Raf-MEK-ERK pathway or PLC-PKC pathway, mainly involved in gene expression regulation. Other ErbB effectors are kinases like Src, Abl, Pyk2, Fyn, JNK, and the signal transducer and activator of transcription 5 (STAT5), which affect gene expression by regulation of nuclear transcriptional factors.

Automatic matches of the figure's words to Homo sapiens gene names (unchecked): NRG1, NRG2, NRG3, NRG4, GRB2, FYN, SRC, PDK1, MTOR, ELK1, ERBB4, ERBB3, ERBB2
